Schematic model for radiation induced opposite invasion and migration potential in HCT116 and DLD-1 cells
Radiation engenders converse migration and invasion in colorectal cancer cells through opposite modulation of ANXA2/AKT/GSK3β pathway. Han Pan, et al. Am J Cancer Res. 2021;11(1):61-78. PMC7840724, Figure 8

Schematic model for radiation induced opposite invasion and migration potential in HCT116 and DLD-1 cells. Radiation increases the phosphorylation of AKT at Ser473 and the expression of ANXA2 overtime in DLD-1 cells, and inactivates GSK3β by up-regulating its phosphorylation at Ser9. The inactive form of GSK3β can’t initiate the ubiquitylation of snail, resulting in the accumulation of snail, which promotes EMT process and stimulates the cellular migration and invasion. In HCT116 cells, radiation decreases the phosphorylation of AKT at Ser473 and does not change the expression level of ANXA2, but increases the activation of GSK3β by up-regulating its phosphorylation at Tyr216. The active form of GSK3β promotes the ubiquitylation of snail, results in the increase of E-cadherin expression and finally impairs the cellular migration and invasion.

Automatic matches of the figure's words to Homo sapiens gene names (unchecked): AKT1, AKT2, ANXA2, GSK3B, CDH1
